Bifunctional epoxide hydrolase 2 Drug Metabolism (SMP0129700)

Organism: Homo sapiens
Category: Metabolic

Proteins
Bifunctional epoxide hydrolase 2 (EPHX2, P34913)

Genes in the diagram
CSTB

Compounds and other labels in the diagram
Amino acids; Protein

References
PMID 8619856, PMID 8342951, PMID 10862610